Curated chemical-gene interactions, Comparative Toxicogenomics Database (part 6 of 12)
Organism: Homo sapiens

- [INS protein co-treated with Dexamethasone co-treated with 1-Methyl-3-isobutylxanthine co-treated with Indomethacin co-treated with the compound] results in increased expression of HMGN2 mRNA (PMID 28628672)
- [the compound co-treated with Fulvestrant] results in increased methylation of HMX2 gene (PMID 31601247)
- [the compound co-treated with Fulvestrant] results in increased methylation of HNRNPU gene (PMID 31601247)
- [INS protein co-treated with Dexamethasone co-treated with 1-Methyl-3-isobutylxanthine co-treated with Indomethacin co-treated with the compound] results in increased expression of HOMEZ mRNA (PMID 28628672)
- [INS protein co-treated with Dexamethasone co-treated with 1-Methyl-3-isobutylxanthine co-treated with Indomethacin co-treated with the compound] results in decreased expression of HOOK2 mRNA (PMID 28628672)
- [INS protein co-treated with Dexamethasone co-treated with 1-Methyl-3-isobutylxanthine co-treated with Indomethacin co-treated with the compound] results in decreased expression of HOXB5 mRNA (PMID 28628672)
- [INS protein co-treated with Dexamethasone co-treated with 1-Methyl-3-isobutylxanthine co-treated with Indomethacin co-treated with the compound] results in decreased expression of HOXC5 mRNA (PMID 28628672)
- [INS protein co-treated with Dexamethasone co-treated with 1-Methyl-3-isobutylxanthine co-treated with Indomethacin co-treated with the compound] results in decreased expression of HP mRNA (PMID 28628672)
- [INS protein co-treated with Dexamethasone co-treated with 1-Methyl-3-isobutylxanthine co-treated with Indomethacin co-treated with the compound] results in decreased expression of HPDL mRNA (PMID 28628672)
- [the compound co-treated with Fulvestrant] results in decreased methylation of HS3ST3B1 gene (PMID 31601247)
- [INS protein co-treated with Dexamethasone co-treated with 1-Methyl-3-isobutylxanthine co-treated with Indomethacin co-treated with the compound] results in increased expression of HSD11B1 mRNA (PMID 28628672)
- [INS protein co-treated with Dexamethasone co-treated with 1-Methyl-3-isobutylxanthine co-treated with Indomethacin co-treated with the compound] results in decreased expression of HSP90AA1 mRNA (PMID 28628672)
- [INS protein co-treated with Dexamethasone co-treated with 1-Methyl-3-isobutylxanthine co-treated with Indomethacin co-treated with the compound] results in decreased expression of HSP90AB1 mRNA (PMID 28628672)
- [INS protein co-treated with Dexamethasone co-treated with 1-Methyl-3-isobutylxanthine co-treated with Indomethacin co-treated with the compound] results in decreased expression of HSPA12A mRNA (PMID 28628672)
- [INS protein co-treated with Dexamethasone co-treated with 1-Methyl-3-isobutylxanthine co-treated with Indomethacin co-treated with the compound] results in increased expression of HSPA1L mRNA (PMID 28628672)
- [INS protein co-treated with Dexamethasone co-treated with 1-Methyl-3-isobutylxanthine co-treated with Indomethacin co-treated with the compound] results in increased expression of HSPB6 mRNA (PMID 28628672)
- [INS protein co-treated with Dexamethasone co-treated with 1-Methyl-3-isobutylxanthine co-treated with Indomethacin co-treated with the compound] results in decreased expression of HSPD1P5 mRNA (PMID 28628672)
- [INS protein co-treated with Dexamethasone co-treated with 1-Methyl-3-isobutylxanthine co-treated with Indomethacin co-treated with the compound] results in decreased expression of HSPD1P6 mRNA (PMID 28628672)
- [INS protein co-treated with Dexamethasone co-treated with 1-Methyl-3-isobutylxanthine co-treated with Indomethacin co-treated with the compound] results in decreased expression of HUWE1 mRNA (PMID 28628672)
- [INS protein co-treated with Dexamethasone co-treated with 1-Methyl-3-isobutylxanthine co-treated with Indomethacin co-treated with the compound] results in decreased expression of HYCC2 mRNA (PMID 28628672)
- [the compound co-treated with Fulvestrant] results in increased methylation of IBTK gene (PMID 31601247)
- [INS protein co-treated with Dexamethasone co-treated with 1-Methyl-3-isobutylxanthine co-treated with Indomethacin co-treated with the compound] results in decreased expression of ID1 mRNA (PMID 28628672)
- [INS protein co-treated with Dexamethasone co-treated with 1-Methyl-3-isobutylxanthine co-treated with Indomethacin co-treated with the compound] results in increased expression of ID2 mRNA (PMID 28628672)
- [INS protein co-treated with Dexamethasone co-treated with 1-Methyl-3-isobutylxanthine co-treated with Indomethacin co-treated with the compound] affects the expression of IFITM1 mRNA (PMID 28628672)
- [INS protein co-treated with Dexamethasone co-treated with 1-Methyl-3-isobutylxanthine co-treated with Indomethacin co-treated with the compound] results in increased expression of IFITM2 mRNA (PMID 28628672)
- [INS protein co-treated with Dexamethasone co-treated with 1-Methyl-3-isobutylxanthine co-treated with Indomethacin co-treated with the compound] results in increased expression of IFITM4P mRNA (PMID 28628672)
- [INS protein co-treated with Dexamethasone co-treated with 1-Methyl-3-isobutylxanthine co-treated with Indomethacin co-treated with the compound] results in decreased expression of IGF2 mRNA (PMID 28628672)
- [INS protein co-treated with Dexamethasone co-treated with 1-Methyl-3-isobutylxanthine co-treated with Indomethacin co-treated with the compound] results in decreased expression of IGF2BP1 mRNA (PMID 28628672)
- [INS protein co-treated with Dexamethasone co-treated with 1-Methyl-3-isobutylxanthine co-treated with Indomethacin co-treated with the compound] results in decreased expression of IGF2BP3 mRNA (PMID 28628672)
- [the compound co-treated with Fulvestrant] results in increased methylation of IGFBP6 gene (PMID 31601247)
- [INS protein co-treated with Dexamethasone co-treated with 1-Methyl-3-isobutylxanthine co-treated with Indomethacin co-treated with the compound] results in decreased expression of IGIP mRNA (PMID 28628672)
- [INS protein co-treated with Dexamethasone co-treated with 1-Methyl-3-isobutylxanthine co-treated with Indomethacin co-treated with the compound] results in decreased expression of IGLL3P mRNA (PMID 28628672)
- [INS protein co-treated with Dexamethasone co-treated with 1-Methyl-3-isobutylxanthine co-treated with Indomethacin co-treated with the compound] results in increased expression of IL1B mRNA (PMID 28628672)
- [INS protein co-treated with Dexamethasone co-treated with 1-Methyl-3-isobutylxanthine co-treated with Indomethacin co-treated with the compound] results in increased expression of IL1RAP mRNA (PMID 28628672)
- [the compound co-treated with Fulvestrant] results in increased methylation of IL6 gene (PMID 31601247)
- U 0126 inhibits the reaction [the compound results in increased secretion of IL6 protein] (PMID 34270681)
- [INS protein co-treated with Dexamethasone co-treated with 1-Methyl-3-isobutylxanthine co-treated with Indomethacin co-treated with the compound] results in decreased expression of ILDR1 mRNA (PMID 28628672)
- [INS protein co-treated with Dexamethasone co-treated with 1-Methyl-3-isobutylxanthine co-treated with Indomethacin co-treated with the compound] results in decreased expression of ILF3 mRNA (PMID 28628672)
- [INS protein co-treated with Dexamethasone co-treated with 1-Methyl-3-isobutylxanthine co-treated with Indomethacin co-treated with the compound] results in decreased expression of IMPDH1 mRNA (PMID 28628672)
- [INS protein co-treated with Dexamethasone co-treated with 1-Methyl-3-isobutylxanthine co-treated with Indomethacin co-treated with the compound] results in decreased expression of INF2 mRNA (PMID 28628672)
- [INS protein co-treated with Dexamethasone co-treated with 1-Methyl-3-isobutylxanthine co-treated with Indomethacin co-treated with the compound] results in decreased expression of ING5 mRNA (PMID 28628672)
- [INS protein co-treated with Dexamethasone co-treated with 1-Methyl-3-isobutylxanthine co-treated with Indomethacin co-treated with the compound] results in increased expression of INHBB mRNA (PMID 28628672)
- [the compound co-treated with Dexamethasone co-treated with 1-Methyl-3-isobutylxanthine co-treated with INS protein] affects the expression of PPARG protein (PMID 33865937)
- [the compound co-treated with Dexamethasone co-treated with 1-Methyl-3-isobutylxanthine co-treated with INS protein] results in decreased expression of LPL protein (PMID 33865937)
- [the compound co-treated with Dexamethasone co-treated with 1-Methyl-3-isobutylxanthine co-treated with INS protein] results in increased expression of LPL mRNA (PMID 33865937)
- [the compound co-treated with Dexamethasone co-treated with 1-Methyl-3-isobutylxanthine co-treated with INS protein] results in increased expression of PPARG mRNA (PMID 33865937)
- [INS protein co-treated with Dexamethasone co-treated with 1-Methyl-3-isobutylxanthine co-treated with Indomethacin co-treated with the compound] affects the expression of MMP19 mRNA (PMID 28628672)
- [INS protein co-treated with Dexamethasone co-treated with 1-Methyl-3-isobutylxanthine co-treated with Indomethacin co-treated with the compound] results in decreased expression of ITGA5 mRNA (PMID 28628672)
- [INS protein co-treated with Dexamethasone co-treated with 1-Methyl-3-isobutylxanthine co-treated with Indomethacin co-treated with the compound] results in decreased expression of ITIH4 mRNA (PMID 28628672)
- [INS protein co-treated with Dexamethasone co-treated with 1-Methyl-3-isobutylxanthine co-treated with Indomethacin co-treated with the compound] results in decreased expression of ITPKC mRNA (PMID 28628672)
- [INS protein co-treated with Dexamethasone co-treated with 1-Methyl-3-isobutylxanthine co-treated with Indomethacin co-treated with the compound] results in decreased expression of ITPR3 mRNA (PMID 28628672)
- [INS protein co-treated with Dexamethasone co-treated with 1-Methyl-3-isobutylxanthine co-treated with Indomethacin co-treated with the compound] results in decreased expression of ITPRIPL2 mRNA (PMID 28628672)
- [INS protein co-treated with Dexamethasone co-treated with 1-Methyl-3-isobutylxanthine co-treated with Indomethacin co-treated with the compound] results in decreased expression of JUP mRNA (PMID 28628672)
- [INS protein co-treated with Dexamethasone co-treated with 1-Methyl-3-isobutylxanthine co-treated with Indomethacin co-treated with the compound] results in decreased expression of KAT2A mRNA (PMID 28628672)
- [INS protein co-treated with Dexamethasone co-treated with 1-Methyl-3-isobutylxanthine co-treated with Indomethacin co-treated with the compound] results in decreased expression of KIAA0319L mRNA (PMID 28628672)
- [INS protein co-treated with Dexamethasone co-treated with 1-Methyl-3-isobutylxanthine co-treated with Indomethacin co-treated with the compound] results in decreased expression of KIF2C mRNA (PMID 28628672)
- [INS protein co-treated with Dexamethasone co-treated with 1-Methyl-3-isobutylxanthine co-treated with Indomethacin co-treated with the compound] results in decreased expression of KLHDC4 mRNA (PMID 28628672)
- [INS protein co-treated with Dexamethasone co-treated with 1-Methyl-3-isobutylxanthine co-treated with Indomethacin co-treated with the compound] results in decreased expression of KLHL18 mRNA (PMID 28628672)
- [INS protein co-treated with Dexamethasone co-treated with 1-Methyl-3-isobutylxanthine co-treated with Indomethacin co-treated with the compound] results in decreased expression of KLHL22 mRNA (PMID 28628672)
- [INS protein co-treated with Dexamethasone co-treated with 1-Methyl-3-isobutylxanthine co-treated with Indomethacin co-treated with the compound] results in decreased expression of KRABD5 mRNA (PMID 28628672)
- [INS protein co-treated with Dexamethasone co-treated with 1-Methyl-3-isobutylxanthine co-treated with Indomethacin co-treated with the compound] results in decreased expression of KRT34 mRNA (PMID 28628672)
- [INS protein co-treated with Dexamethasone co-treated with 1-Methyl-3-isobutylxanthine co-treated with Indomethacin co-treated with the compound] results in decreased expression of LARP6 mRNA (PMID 28628672)
- [INS protein co-treated with Dexamethasone co-treated with 1-Methyl-3-isobutylxanthine co-treated with Indomethacin co-treated with the compound] results in decreased expression of LDAF1 mRNA (PMID 28628672)
- [INS protein co-treated with Dexamethasone co-treated with 1-Methyl-3-isobutylxanthine co-treated with Indomethacin co-treated with the compound] results in decreased expression of LDB1 mRNA (PMID 28628672)
- [INS protein co-treated with Dexamethasone co-treated with 1-Methyl-3-isobutylxanthine co-treated with Indomethacin co-treated with the compound] results in decreased expression of LINC00265 mRNA (PMID 28628672)
- [INS protein co-treated with Dexamethasone co-treated with 1-Methyl-3-isobutylxanthine co-treated with Indomethacin co-treated with the compound] results in decreased expression of LINC00312 mRNA (PMID 28628672)
- [INS protein co-treated with Dexamethasone co-treated with 1-Methyl-3-isobutylxanthine co-treated with Indomethacin co-treated with the compound] results in decreased expression of LINC00597 mRNA (PMID 28628672)
- [INS protein co-treated with Dexamethasone co-treated with 1-Methyl-3-isobutylxanthine co-treated with Indomethacin co-treated with the compound] results in decreased expression of LINC01000 mRNA (PMID 28628672)
- [INS protein co-treated with Dexamethasone co-treated with 1-Methyl-3-isobutylxanthine co-treated with Indomethacin co-treated with the compound] results in decreased expression of LINC01554 mRNA (PMID 28628672)
- [INS protein co-treated with Dexamethasone co-treated with 1-Methyl-3-isobutylxanthine co-treated with Indomethacin co-treated with the compound] results in decreased expression of LMNA mRNA (PMID 28628672)
- [INS protein co-treated with Dexamethasone co-treated with 1-Methyl-3-isobutylxanthine co-treated with Indomethacin co-treated with the compound] results in decreased expression of LONRF2 mRNA (PMID 28628672)
- [INS protein co-treated with Dexamethasone co-treated with 1-Methyl-3-isobutylxanthine co-treated with Indomethacin co-treated with the compound] results in decreased expression of LRP1 mRNA (PMID 28628672)
- [INS protein co-treated with Dexamethasone co-treated with 1-Methyl-3-isobutylxanthine co-treated with Indomethacin co-treated with the compound] results in decreased expression of LRRC37A2 mRNA (PMID 28628672)
- [INS protein co-treated with Dexamethasone co-treated with 1-Methyl-3-isobutylxanthine co-treated with Indomethacin co-treated with the compound] results in decreased expression of LRWD1 mRNA (PMID 28628672)
- [INS protein co-treated with Dexamethasone co-treated with 1-Methyl-3-isobutylxanthine co-treated with Indomethacin co-treated with the compound] results in decreased expression of LTBP1 mRNA (PMID 28628672)
- [INS protein co-treated with Dexamethasone co-treated with 1-Methyl-3-isobutylxanthine co-treated with Indomethacin co-treated with the compound] results in decreased expression of LUC7L mRNA (PMID 28628672)
- [INS protein co-treated with Dexamethasone co-treated with 1-Methyl-3-isobutylxanthine co-treated with Indomethacin co-treated with the compound] results in decreased expression of LY6K mRNA (PMID 28628672)
- [INS protein co-treated with Dexamethasone co-treated with 1-Methyl-3-isobutylxanthine co-treated with Indomethacin co-treated with the compound] results in decreased expression of LYG1 mRNA (PMID 28628672)
- [INS protein co-treated with Dexamethasone co-treated with 1-Methyl-3-isobutylxanthine co-treated with Indomethacin co-treated with the compound] results in decreased expression of MAB21L1 mRNA (PMID 28628672)
- [INS protein co-treated with Dexamethasone co-treated with 1-Methyl-3-isobutylxanthine co-treated with Indomethacin co-treated with the compound] results in decreased expression of MACF1 mRNA (PMID 28628672)
- [INS protein co-treated with Dexamethasone co-treated with 1-Methyl-3-isobutylxanthine co-treated with Indomethacin co-treated with the compound] results in decreased expression of MACROH2A1 mRNA (PMID 28628672)
- [INS protein co-treated with Dexamethasone co-treated with 1-Methyl-3-isobutylxanthine co-treated with Indomethacin co-treated with the compound] results in decreased expression of MALAT1 mRNA (PMID 28628672)
- [INS protein co-treated with Dexamethasone co-treated with 1-Methyl-3-isobutylxanthine co-treated with Indomethacin co-treated with the compound] results in decreased expression of MAP1A mRNA (PMID 28628672)
- [INS protein co-treated with Dexamethasone co-treated with 1-Methyl-3-isobutylxanthine co-treated with Indomethacin co-treated with the compound] results in decreased expression of MAP3K10 mRNA (PMID 28628672)
- [INS protein co-treated with Dexamethasone co-treated with 1-Methyl-3-isobutylxanthine co-treated with Indomethacin co-treated with the compound] results in decreased expression of MAPKBP1 mRNA (PMID 28628672)
- [INS protein co-treated with Dexamethasone co-treated with 1-Methyl-3-isobutylxanthine co-treated with Indomethacin co-treated with the compound] results in decreased expression of MAST4 mRNA (PMID 28628672)
- [INS protein co-treated with Dexamethasone co-treated with 1-Methyl-3-isobutylxanthine co-treated with Indomethacin co-treated with the compound] results in decreased expression of MASTL mRNA (PMID 28628672)
- [INS protein co-treated with Dexamethasone co-treated with 1-Methyl-3-isobutylxanthine co-treated with Indomethacin co-treated with the compound] results in decreased expression of MCFD2 mRNA (PMID 28628672)
- [INS protein co-treated with Dexamethasone co-treated with 1-Methyl-3-isobutylxanthine co-treated with Indomethacin co-treated with the compound] results in decreased expression of MCOLN1 mRNA (PMID 28628672)
- [INS protein co-treated with Dexamethasone co-treated with 1-Methyl-3-isobutylxanthine co-treated with Indomethacin co-treated with the compound] results in decreased expression of MDN1 mRNA (PMID 28628672)
- [INS protein co-treated with Dexamethasone co-treated with 1-Methyl-3-isobutylxanthine co-treated with Indomethacin co-treated with the compound] results in decreased expression of METTL21A mRNA (PMID 28628672)
- [INS protein co-treated with Dexamethasone co-treated with 1-Methyl-3-isobutylxanthine co-treated with Indomethacin co-treated with the compound] results in decreased expression of MICALL2 mRNA (PMID 28628672)
- [INS protein co-treated with Dexamethasone co-treated with 1-Methyl-3-isobutylxanthine co-treated with Indomethacin co-treated with the compound] results in decreased expression of MOGAT1 mRNA (PMID 28628672)
- [INS protein co-treated with Dexamethasone co-treated with 1-Methyl-3-isobutylxanthine co-treated with Indomethacin co-treated with the compound] results in decreased expression of MOGS mRNA (PMID 28628672)
- [INS protein co-treated with Dexamethasone co-treated with 1-Methyl-3-isobutylxanthine co-treated with Indomethacin co-treated with the compound] results in decreased expression of MOSMO mRNA (PMID 28628672)
- [INS protein co-treated with Dexamethasone co-treated with 1-Methyl-3-isobutylxanthine co-treated with Indomethacin co-treated with the compound] results in decreased expression of MRFAP1 mRNA (PMID 28628672)
- [INS protein co-treated with Dexamethasone co-treated with 1-Methyl-3-isobutylxanthine co-treated with Indomethacin co-treated with the compound] results in decreased expression of MRPL42P5 mRNA (PMID 28628672)
- [INS protein co-treated with Dexamethasone co-treated with 1-Methyl-3-isobutylxanthine co-treated with Indomethacin co-treated with the compound] results in decreased expression of MRPS6 mRNA (PMID 28628672)
- [INS protein co-treated with Dexamethasone co-treated with 1-Methyl-3-isobutylxanthine co-treated with Indomethacin co-treated with the compound] results in decreased expression of MSH3 mRNA (PMID 28628672)
- [INS protein co-treated with Dexamethasone co-treated with 1-Methyl-3-isobutylxanthine co-treated with Indomethacin co-treated with the compound] results in decreased expression of MSTO1 mRNA (PMID 28628672)
- [INS protein co-treated with Dexamethasone co-treated with 1-Methyl-3-isobutylxanthine co-treated with Indomethacin co-treated with the compound] results in decreased expression of MT2A mRNA (PMID 28628672)
- [INS protein co-treated with Dexamethasone co-treated with 1-Methyl-3-isobutylxanthine co-treated with Indomethacin co-treated with the compound] results in decreased expression of MTG2 mRNA (PMID 28628672)
- [INS protein co-treated with Dexamethasone co-treated with 1-Methyl-3-isobutylxanthine co-treated with Indomethacin co-treated with the compound] results in decreased expression of MTMR9LP mRNA (PMID 28628672)
- [INS protein co-treated with Dexamethasone co-treated with 1-Methyl-3-isobutylxanthine co-treated with Indomethacin co-treated with the compound] results in decreased expression of MXD4 mRNA (PMID 28628672)
- [INS protein co-treated with Dexamethasone co-treated with 1-Methyl-3-isobutylxanthine co-treated with Indomethacin co-treated with the compound] results in decreased expression of MYCBP2 mRNA (PMID 28628672)
- [INS protein co-treated with Dexamethasone co-treated with 1-Methyl-3-isobutylxanthine co-treated with Indomethacin co-treated with the compound] results in decreased expression of MYO19 mRNA (PMID 28628672)
- [INS protein co-treated with Dexamethasone co-treated with 1-Methyl-3-isobutylxanthine co-treated with Indomethacin co-treated with the compound] results in decreased expression of MYO1C mRNA (PMID 28628672)
- [INS protein co-treated with Dexamethasone co-treated with 1-Methyl-3-isobutylxanthine co-treated with Indomethacin co-treated with the compound] results in decreased expression of MYO5A mRNA (PMID 28628672)
- [INS protein co-treated with Dexamethasone co-treated with 1-Methyl-3-isobutylxanthine co-treated with Indomethacin co-treated with the compound] results in decreased expression of MYO9A mRNA (PMID 28628672)
- [INS protein co-treated with Dexamethasone co-treated with 1-Methyl-3-isobutylxanthine co-treated with Indomethacin co-treated with the compound] results in decreased expression of MYOF mRNA (PMID 28628672)
- [INS protein co-treated with Dexamethasone co-treated with 1-Methyl-3-isobutylxanthine co-treated with Indomethacin co-treated with the compound] results in decreased expression of MYPN mRNA (PMID 28628672)
- [INS protein co-treated with Dexamethasone co-treated with 1-Methyl-3-isobutylxanthine co-treated with Indomethacin co-treated with the compound] results in decreased expression of NABP1 mRNA (PMID 28628672)
- [INS protein co-treated with Dexamethasone co-treated with 1-Methyl-3-isobutylxanthine co-treated with Indomethacin co-treated with the compound] results in decreased expression of NAV1 mRNA (PMID 28628672)
- [INS protein co-treated with Dexamethasone co-treated with 1-Methyl-3-isobutylxanthine co-treated with Indomethacin co-treated with the compound] results in decreased expression of NBPF10 mRNA (PMID 28628672)
- [INS protein co-treated with Dexamethasone co-treated with 1-Methyl-3-isobutylxanthine co-treated with Indomethacin co-treated with the compound] results in decreased expression of NBPF14 mRNA (PMID 28628672)
- [INS protein co-treated with Dexamethasone co-treated with 1-Methyl-3-isobutylxanthine co-treated with Indomethacin co-treated with the compound] results in decreased expression of NBPF3 mRNA (PMID 28628672)
- [INS protein co-treated with Dexamethasone co-treated with 1-Methyl-3-isobutylxanthine co-treated with Indomethacin co-treated with the compound] results in decreased expression of NCEH1 mRNA (PMID 28628672)
- [INS protein co-treated with Dexamethasone co-treated with 1-Methyl-3-isobutylxanthine co-treated with Indomethacin co-treated with the compound] results in decreased expression of NCOR1 mRNA (PMID 28628672)
- [INS protein co-treated with Dexamethasone co-treated with 1-Methyl-3-isobutylxanthine co-treated with Indomethacin co-treated with the compound] results in decreased expression of NCOR2 mRNA (PMID 28628672)
- [INS protein co-treated with Dexamethasone co-treated with 1-Methyl-3-isobutylxanthine co-treated with Indomethacin co-treated with the compound] results in decreased expression of NDC80 mRNA (PMID 28628672)
- [INS protein co-treated with Dexamethasone co-treated with 1-Methyl-3-isobutylxanthine co-treated with Indomethacin co-treated with the compound] results in decreased expression of NDUFB9 mRNA (PMID 28628672)
- [INS protein co-treated with Dexamethasone co-treated with 1-Methyl-3-isobutylxanthine co-treated with Indomethacin co-treated with the compound] results in decreased expression of NDUFS1 mRNA (PMID 28628672)
- [INS protein co-treated with Dexamethasone co-treated with 1-Methyl-3-isobutylxanthine co-treated with Indomethacin co-treated with the compound] results in decreased expression of NET1 mRNA (PMID 28628672)
- [INS protein co-treated with Dexamethasone co-treated with 1-Methyl-3-isobutylxanthine co-treated with Indomethacin co-treated with the compound] results in decreased expression of NFAT5 mRNA (PMID 28628672)
- [INS protein co-treated with Dexamethasone co-treated with 1-Methyl-3-isobutylxanthine co-treated with Indomethacin co-treated with the compound] results in decreased expression of NFS1 mRNA (PMID 28628672)
- [INS protein co-treated with Dexamethasone co-treated with 1-Methyl-3-isobutylxanthine co-treated with Indomethacin co-treated with the compound] results in decreased expression of NINL mRNA (PMID 28628672)
- [INS protein co-treated with Dexamethasone co-treated with 1-Methyl-3-isobutylxanthine co-treated with Indomethacin co-treated with the compound] results in decreased expression of NKTR mRNA (PMID 28628672)
- [INS protein co-treated with Dexamethasone co-treated with 1-Methyl-3-isobutylxanthine co-treated with Indomethacin co-treated with the compound] results in decreased expression of NOP56P2 mRNA (PMID 28628672)
- [INS protein co-treated with Dexamethasone co-treated with 1-Methyl-3-isobutylxanthine co-treated with Indomethacin co-treated with the compound] results in decreased expression of NOTCH2 mRNA (PMID 28628672)
- [INS protein co-treated with Dexamethasone co-treated with 1-Methyl-3-isobutylxanthine co-treated with Indomethacin co-treated with the compound] results in decreased expression of NOTCH2NLA mRNA (PMID 28628672)
- [INS protein co-treated with Dexamethasone co-treated with 1-Methyl-3-isobutylxanthine co-treated with Indomethacin co-treated with the compound] results in decreased expression of NPFF mRNA (PMID 28628672)
- [INS protein co-treated with Dexamethasone co-treated with 1-Methyl-3-isobutylxanthine co-treated with Indomethacin co-treated with the compound] results in decreased expression of NPHS2 mRNA (PMID 28628672)
- [INS protein co-treated with Dexamethasone co-treated with 1-Methyl-3-isobutylxanthine co-treated with Indomethacin co-treated with the compound] results in decreased expression of NPIPA1 mRNA (PMID 28628672)
- [INS protein co-treated with Dexamethasone co-treated with 1-Methyl-3-isobutylxanthine co-treated with Indomethacin co-treated with the compound] results in decreased expression of NPIPB15 mRNA (PMID 28628672)
- [INS protein co-treated with Dexamethasone co-treated with 1-Methyl-3-isobutylxanthine co-treated with Indomethacin co-treated with the compound] results in decreased expression of NPIPB1P mRNA (PMID 28628672)
- [INS protein co-treated with Dexamethasone co-treated with 1-Methyl-3-isobutylxanthine co-treated with Indomethacin co-treated with the compound] results in decreased expression of NPIPB3 mRNA (PMID 28628672)
- [INS protein co-treated with Dexamethasone co-treated with 1-Methyl-3-isobutylxanthine co-treated with Indomethacin co-treated with the compound] results in decreased expression of NPIPB5 mRNA (PMID 28628672)
- [INS protein co-treated with Dexamethasone co-treated with 1-Methyl-3-isobutylxanthine co-treated with Indomethacin co-treated with the compound] results in decreased expression of NPIPB7 mRNA (PMID 28628672)
- [INS protein co-treated with Dexamethasone co-treated with 1-Methyl-3-isobutylxanthine co-treated with Indomethacin co-treated with the compound] results in decreased expression of NSUN5 mRNA (PMID 28628672)

Compound: bisphenol S (MeSH C543008)
